neurotensin NT79
Homo sapiens, Comparative Toxicogenomics Database, MeSH C547346

Neurotensin NT79 binds to protein:
- NTSR2 (PMID 19874804)
